Organism: Homo sapiens

Ligands in cell-cell communication lists:
CNTN1 (Contactin-1): listed by Baccin 2019 (via LIANA), Cellinker (via LIANA), ConnectomeDB2025, NicheNet v1, NicheNet v2; predicted; PMID 27017186, 31501903
LINGO4 (Leucine-rich repeat and immunoglobulin-like domain-containing nogo receptor-interacting protein 4): listed by Cellinker (via LIANA), NicheNet v2
APP (Amyloid-beta precursor protein): listed by NicheNet v1; predicted
CNTNAP1 (Contactin-associated protein 1): listed by ConnectomeDB2025; inferred from the human pair; PMID 11839274
NRCAM (Neuronal cell adhesion molecule): listed by ConnectomeDB2025; most lists have ligand and receptor the other way round; inferred from the human pair; PMID 11728309
NRP2 (Neuropilin-2): listed by Cellinker (via LIANA)

Receptor: NFASC
Protein name: Neurofascin